Chenodeoxycholic Acid (part 6 of 11)
Homo sapiens, Comparative Toxicogenomics Database, MeSH D002635

- [Cyclosporine co-treated with Glycochenodeoxycholic Acid co-treated with Deoxycholic Acid co-treated with Chenodeoxycholic Acid co-treated with Glycodeoxycholic Acid co-treated with Glycocholic Acid] results in decreased expression of GSTM4 mRNA (PMID 32152650)
- [nefazodone co-treated with Glycochenodeoxycholic Acid co-treated with Deoxycholic Acid co-treated with Chenodeoxycholic Acid co-treated with Glycodeoxycholic Acid co-treated with Glycocholic Acid] results in decreased expression of GSTM4 mRNA (PMID 32152650)
- [Glycochenodeoxycholic Acid co-treated with Deoxycholic Acid co-treated with Chenodeoxycholic Acid co-treated with Glycodeoxycholic Acid co-treated with Glycocholic Acid co-treated with 6-hydroxy-5-((p- sulfophenyl)azo)-2-naphthalenesulfonic acid disodium salt] results in decreased expression of GSTT1 mRNA (PMID 33819548)
- [Glycochenodeoxycholic Acid co-treated with Deoxycholic Acid co-treated with Chenodeoxycholic Acid co-treated with Glycodeoxycholic Acid co-treated with Glycocholic Acid co-treated with Acetaminophen] results in decreased expression of GSTT1 mRNA (PMID 33819548)
- [Glycochenodeoxycholic Acid co-treated with Deoxycholic Acid co-treated with Chenodeoxycholic Acid co-treated with Glycodeoxycholic Acid co-treated with Glycocholic Acid co-treated with Tartrazine] results in decreased expression of GSTT1 mRNA (PMID 33819548)
- [Glycochenodeoxycholic Acid co-treated with Deoxycholic Acid co-treated with Chenodeoxycholic Acid co-treated with Glycodeoxycholic Acid co-treated with Glycocholic Acid co-treated with Triclosan] results in decreased expression of GSTT1 mRNA (PMID 33819548)
- [Glycochenodeoxycholic Acid co-treated with Deoxycholic Acid co-treated with Chenodeoxycholic Acid co-treated with Glycodeoxycholic Acid co-treated with Glycocholic Acid co-treated with Acetaminophen] results in decreased expression of HACL1 mRNA (PMID 33819548)
- [Glycochenodeoxycholic Acid co-treated with Deoxycholic Acid co-treated with Chenodeoxycholic Acid co-treated with Glycodeoxycholic Acid co-treated with Glycocholic Acid co-treated with Atazanavir Sulfate] results in decreased expression of HACL1 mRNA (PMID 33819548)
- [Glycochenodeoxycholic Acid co-treated with Deoxycholic Acid co-treated with Chenodeoxycholic Acid co-treated with Glycodeoxycholic Acid co-treated with Glycocholic Acid] results in decreased expression of HAO2 mRNA (PMID 34589561)
- [Triclosan co-treated with Glycochenodeoxycholic Acid co-treated with Deoxycholic Acid co-treated with Chenodeoxycholic Acid co-treated with Glycodeoxycholic Acid co-treated with Glycocholic Acid] results in decreased expression of HAO2 mRNA (PMID 34589561)
- [Triclosan co-treated with Glycochenodeoxycholic Acid co-treated with Deoxycholic Acid co-treated with Chenodeoxycholic Acid co-treated with Glycodeoxycholic Acid co-treated with Glycocholic Acid] results in increased expression of HERC6 mRNA (PMID 34589561)
- [Cyclosporine co-treated with Glycochenodeoxycholic Acid co-treated with Deoxycholic Acid co-treated with Chenodeoxycholic Acid co-treated with Glycodeoxycholic Acid co-treated with Glycocholic Acid] results in increased expression of HERPUD1 mRNA (PMID 32152650)
- [nefazodone co-treated with Glycochenodeoxycholic Acid co-treated with Deoxycholic Acid co-treated with Chenodeoxycholic Acid co-treated with Glycodeoxycholic Acid co-treated with Glycocholic Acid] results in increased expression of HERPUD1 mRNA (PMID 32152650)
- Chenodeoxycholic Acid inhibits the reaction [Cholera Toxin results in increased expression of HGF protein] (PMID 15802798)
- [Glycochenodeoxycholic Acid co-treated with Deoxycholic Acid co-treated with Chenodeoxycholic Acid co-treated with Glycodeoxycholic Acid co-treated with Glycocholic Acid co-treated with 6-hydroxy-5-((p- sulfophenyl)azo)-2-naphthalenesulfonic acid disodium salt] results in decreased expression of HGF mRNA (PMID 33819548)
- [Glycochenodeoxycholic Acid co-treated with Deoxycholic Acid co-treated with Chenodeoxycholic Acid co-treated with Glycodeoxycholic Acid co-treated with Glycocholic Acid co-treated with Acetaminophen] results in decreased expression of HGF mRNA (PMID 33819548)
- [Glycochenodeoxycholic Acid co-treated with Deoxycholic Acid co-treated with Chenodeoxycholic Acid co-treated with Glycodeoxycholic Acid co-treated with Glycocholic Acid co-treated with Atazanavir Sulfate] results in decreased expression of HGF mRNA (PMID 33819548)
- [Glycochenodeoxycholic Acid co-treated with Deoxycholic Acid co-treated with Chenodeoxycholic Acid co-treated with Glycodeoxycholic Acid co-treated with Glycocholic Acid co-treated with Cyclosporine] results in decreased expression of HGF mRNA (PMID 33819548)
- [Glycochenodeoxycholic Acid co-treated with Deoxycholic Acid co-treated with Chenodeoxycholic Acid co-treated with Glycodeoxycholic Acid co-treated with Glycocholic Acid co-treated with nefazodone] results in decreased expression of HGF mRNA (PMID 33819548)
- [Glycochenodeoxycholic Acid co-treated with Deoxycholic Acid co-treated with Chenodeoxycholic Acid co-treated with Glycodeoxycholic Acid co-treated with Glycocholic Acid] results in decreased expression of HGF mRNA (PMID 33819548)
- Chenodeoxycholic Acid promotes the reaction [NR1H4 binds to HHEX intron] (PMID 19072826)
- NR1H4 affects the reaction [Chenodeoxycholic Acid results in increased expression of HHEX mRNA] (PMID 19072826)
- HIF1A mutant form inhibits the reaction [Chenodeoxycholic Acid results in increased expression of SLC51A mRNA] (PMID 24703425)
- [Glycochenodeoxycholic Acid co-treated with Deoxycholic Acid co-treated with Chenodeoxycholic Acid co-treated with Glycodeoxycholic Acid co-treated with Glycocholic Acid co-treated with Acetaminophen] results in decreased expression of HMGCR mRNA (PMID 33819548)
- [Glycochenodeoxycholic Acid co-treated with Deoxycholic Acid co-treated with Chenodeoxycholic Acid co-treated with Glycodeoxycholic Acid co-treated with Glycocholic Acid co-treated with Cyclosporine] results in decreased expression of HMGCR mRNA (PMID 33819548)
- HMGCR protein results in decreased susceptibility to Chenodeoxycholic Acid (PMID 7461467)
- [Acetaminophen co-treated with Glycochenodeoxycholic Acid co-treated with Deoxycholic Acid co-treated with Chenodeoxycholic Acid co-treated with Glycodeoxycholic Acid co-treated with Glycocholic Acid] results in decreased expression of HMGCS2 mRNA (PMID 34589561)
- [Tartrazine co-treated with Glycochenodeoxycholic Acid co-treated with Deoxycholic Acid co-treated with Chenodeoxycholic Acid co-treated with Glycodeoxycholic Acid co-treated with Glycocholic Acid] results in decreased expression of HMGCS2 mRNA (PMID 34589561)
- [Chenodeoxycholic Acid results in increased activity of NFE2L2 protein] which results in increased expression of HMOX1 mRNA (PMID 17724089)
- [Cyclosporine co-treated with Glycochenodeoxycholic Acid co-treated with Deoxycholic Acid co-treated with Chenodeoxycholic Acid co-treated with Glycodeoxycholic Acid co-treated with Glycocholic Acid] results in increased expression of HMOX1 mRNA (PMID 32152650)
- [Acetaminophen co-treated with Glycochenodeoxycholic Acid co-treated with Deoxycholic Acid co-treated with Chenodeoxycholic Acid co-treated with Glycodeoxycholic Acid co-treated with Glycocholic Acid] results in decreased expression of HNMT mRNA (PMID 34589561)
- [Glycochenodeoxycholic Acid co-treated with Deoxycholic Acid co-treated with Chenodeoxycholic Acid co-treated with Glycodeoxycholic Acid co-treated with Glycocholic Acid co-treated with 6-hydroxy-5-((p- sulfophenyl)azo)-2-naphthalenesulfonic acid disodium salt] results in decreased expression of HPX mRNA (PMID 33819548)
- [Glycochenodeoxycholic Acid co-treated with Deoxycholic Acid co-treated with Chenodeoxycholic Acid co-treated with Glycodeoxycholic Acid co-treated with Glycocholic Acid co-treated with Acetaminophen] results in decreased expression of HPX mRNA (PMID 33819548)
- [Glycochenodeoxycholic Acid co-treated with Deoxycholic Acid co-treated with Chenodeoxycholic Acid co-treated with Glycodeoxycholic Acid co-treated with Glycocholic Acid co-treated with Atazanavir Sulfate] results in decreased expression of HPX mRNA (PMID 33819548)
- [Glycochenodeoxycholic Acid co-treated with Deoxycholic Acid co-treated with Chenodeoxycholic Acid co-treated with Glycodeoxycholic Acid co-treated with Glycocholic Acid co-treated with Cyclosporine] results in decreased expression of HPX mRNA (PMID 33819548)
- [Glycochenodeoxycholic Acid co-treated with Deoxycholic Acid co-treated with Chenodeoxycholic Acid co-treated with Glycodeoxycholic Acid co-treated with Glycocholic Acid co-treated with nefazodone] results in decreased expression of HPX mRNA (PMID 33819548)
- [Glycochenodeoxycholic Acid co-treated with Deoxycholic Acid co-treated with Chenodeoxycholic Acid co-treated with Glycodeoxycholic Acid co-treated with Glycocholic Acid co-treated with Tartrazine] results in decreased expression of HPX mRNA (PMID 33819548)
- [Glycochenodeoxycholic Acid co-treated with Deoxycholic Acid co-treated with Chenodeoxycholic Acid co-treated with Glycodeoxycholic Acid co-treated with Glycocholic Acid] results in decreased expression of HPX mRNA (PMID 33819548)
- [HSD11B1 protein results in increased reduction of 7-ketolithocholic acid] which results in increased chemical synthesis of Chenodeoxycholic Acid (PMID 21453287)
- [Acetaminophen co-treated with Glycochenodeoxycholic Acid co-treated with Deoxycholic Acid co-treated with Chenodeoxycholic Acid co-treated with Glycodeoxycholic Acid co-treated with Glycocholic Acid] results in decreased expression of HSD17B6 mRNA (PMID 34589561)
- [Glycochenodeoxycholic Acid co-treated with Deoxycholic Acid co-treated with Chenodeoxycholic Acid co-treated with Glycodeoxycholic Acid co-treated with Glycocholic Acid co-treated with 6-hydroxy-5-((p- sulfophenyl)azo)-2-naphthalenesulfonic acid disodium salt] results in decreased expression of HSD3B7 mRNA (PMID 33819548)
- [Glycochenodeoxycholic Acid co-treated with Deoxycholic Acid co-treated with Chenodeoxycholic Acid co-treated with Glycodeoxycholic Acid co-treated with Glycocholic Acid co-treated with Acetaminophen] results in decreased expression of HSD3B7 mRNA (PMID 33819548)
- [Glycochenodeoxycholic Acid co-treated with Deoxycholic Acid co-treated with Chenodeoxycholic Acid co-treated with Glycodeoxycholic Acid co-treated with Glycocholic Acid co-treated with Cyclosporine] results in decreased expression of HSD3B7 mRNA (PMID 33819548)
- [Atazanavir Sulfate co-treated with Glycochenodeoxycholic Acid co-treated with Deoxycholic Acid co-treated with Chenodeoxycholic Acid co-treated with Glycodeoxycholic Acid co-treated with Glycocholic Acid] results in decreased expression of HSPA5 mRNA (PMID 32152650)
- [Cyclosporine co-treated with Glycochenodeoxycholic Acid co-treated with Deoxycholic Acid co-treated with Chenodeoxycholic Acid co-treated with Glycodeoxycholic Acid co-treated with Glycocholic Acid] results in increased expression of HSPA5 mRNA (PMID 32152650)
- [Glycochenodeoxycholic Acid co-treated with Deoxycholic Acid co-treated with Chenodeoxycholic Acid co-treated with Glycodeoxycholic Acid co-treated with Glycocholic Acid] results in decreased expression of HSPA5 mRNA (PMID 32152650)
- [nefazodone co-treated with Glycochenodeoxycholic Acid co-treated with Deoxycholic Acid co-treated with Chenodeoxycholic Acid co-treated with Glycodeoxycholic Acid co-treated with Glycocholic Acid] results in increased expression of HSPA5 mRNA (PMID 32152650)
- [Triclosan co-treated with Glycochenodeoxycholic Acid co-treated with Deoxycholic Acid co-treated with Chenodeoxycholic Acid co-treated with Glycodeoxycholic Acid co-treated with Glycocholic Acid] results in increased expression of HSPA6 mRNA (PMID 34589561)
- [Cyclosporine co-treated with Glycochenodeoxycholic Acid co-treated with Deoxycholic Acid co-treated with Chenodeoxycholic Acid co-treated with Glycodeoxycholic Acid co-treated with Glycocholic Acid] results in increased expression of HSPB8 mRNA (PMID 32152650)
- [6-hydroxy-5-((p- sulfophenyl)azo)-2-naphthalenesulfonic acid disodium salt co-treated with Glycochenodeoxycholic Acid co-treated with Deoxycholic Acid co-treated with Chenodeoxycholic Acid co-treated with Glycodeoxycholic Acid co-treated with Glycocholic Acid] results in increased expression of HTATIP2 mRNA (PMID 34589561)
- BAY 11-7085 inhibits the reaction [Chenodeoxycholic Acid results in increased expression of ICAM1 mRNA] (PMID 16582018)
- SB 203580 inhibits the reaction [Chenodeoxycholic Acid results in increased expression of ICAM1 mRNA] (PMID 16582018)
- [Glycochenodeoxycholic Acid co-treated with Deoxycholic Acid co-treated with Chenodeoxycholic Acid co-treated with Glycodeoxycholic Acid co-treated with Glycocholic Acid co-treated with Atazanavir Sulfate] results in increased expression of IER3 mRNA (PMID 33819548)
- [Glycochenodeoxycholic Acid co-treated with Deoxycholic Acid co-treated with Chenodeoxycholic Acid co-treated with Glycodeoxycholic Acid co-treated with Glycocholic Acid co-treated with Cyclosporine] results in increased expression of IER3 mRNA (PMID 33819548)
- [Glycochenodeoxycholic Acid co-treated with Deoxycholic Acid co-treated with Chenodeoxycholic Acid co-treated with Glycodeoxycholic Acid co-treated with Glycocholic Acid co-treated with nefazodone] results in increased expression of IER3 mRNA (PMID 33819548)
- [Glycochenodeoxycholic Acid co-treated with Deoxycholic Acid co-treated with Chenodeoxycholic Acid co-treated with Glycodeoxycholic Acid co-treated with Glycocholic Acid co-treated with 6-hydroxy-5-((p- sulfophenyl)azo)-2-naphthalenesulfonic acid disodium salt] results in decreased expression of IFI16 mRNA (PMID 33819548)
- [Glycochenodeoxycholic Acid co-treated with Deoxycholic Acid co-treated with Chenodeoxycholic Acid co-treated with Glycodeoxycholic Acid co-treated with Glycocholic Acid co-treated with Atazanavir Sulfate] results in increased expression of IFI16 mRNA (PMID 33819548)
- [Glycochenodeoxycholic Acid co-treated with Deoxycholic Acid co-treated with Chenodeoxycholic Acid co-treated with Glycodeoxycholic Acid co-treated with Glycocholic Acid co-treated with Cyclosporine] results in increased expression of IFI16 mRNA (PMID 33819548)
- [Glycochenodeoxycholic Acid co-treated with Deoxycholic Acid co-treated with Chenodeoxycholic Acid co-treated with Glycodeoxycholic Acid co-treated with Glycocholic Acid co-treated with nefazodone] results in increased expression of IFI16 mRNA (PMID 33819548)
- [Glycochenodeoxycholic Acid co-treated with Deoxycholic Acid co-treated with Chenodeoxycholic Acid co-treated with Glycodeoxycholic Acid co-treated with Glycocholic Acid co-treated with Tartrazine] results in increased expression of IFI16 mRNA (PMID 33819548)
- [Glycochenodeoxycholic Acid co-treated with Deoxycholic Acid co-treated with Chenodeoxycholic Acid co-treated with Glycodeoxycholic Acid co-treated with Glycocholic Acid co-treated with Acetaminophen] results in decreased expression of IFI27 mRNA (PMID 33819548)
- [Glycochenodeoxycholic Acid co-treated with Deoxycholic Acid co-treated with Chenodeoxycholic Acid co-treated with Glycodeoxycholic Acid co-treated with Glycocholic Acid co-treated with Atazanavir Sulfate] results in increased expression of IFI27 mRNA (PMID 33819548)
- [Glycochenodeoxycholic Acid co-treated with Deoxycholic Acid co-treated with Chenodeoxycholic Acid co-treated with Glycodeoxycholic Acid co-treated with Glycocholic Acid co-treated with Cyclosporine] results in increased expression of IFI27 mRNA (PMID 33819548)
- [Glycochenodeoxycholic Acid co-treated with Deoxycholic Acid co-treated with Chenodeoxycholic Acid co-treated with Glycodeoxycholic Acid co-treated with Glycocholic Acid co-treated with nefazodone] results in increased expression of IFI27 mRNA (PMID 33819548)
- [Glycochenodeoxycholic Acid co-treated with Deoxycholic Acid co-treated with Chenodeoxycholic Acid co-treated with Glycodeoxycholic Acid co-treated with Glycocholic Acid co-treated with Tartrazine] results in increased expression of IFI27 mRNA (PMID 33819548)
- [Glycochenodeoxycholic Acid co-treated with Deoxycholic Acid co-treated with Chenodeoxycholic Acid co-treated with Glycodeoxycholic Acid co-treated with Glycocholic Acid] results in increased expression of IFI27 mRNA (PMID 33819548)
- [Triclosan co-treated with Glycochenodeoxycholic Acid co-treated with Deoxycholic Acid co-treated with Chenodeoxycholic Acid co-treated with Glycodeoxycholic Acid co-treated with Glycocholic Acid] results in increased expression of IFI27 mRNA (PMID 34589561)
- [Triclosan co-treated with Glycochenodeoxycholic Acid co-treated with Deoxycholic Acid co-treated with Chenodeoxycholic Acid co-treated with Glycodeoxycholic Acid co-treated with Glycocholic Acid] results in increased expression of IFI44 mRNA (PMID 34589561)
- [Triclosan co-treated with Glycochenodeoxycholic Acid co-treated with Deoxycholic Acid co-treated with Chenodeoxycholic Acid co-treated with Glycodeoxycholic Acid co-treated with Glycocholic Acid] results in increased expression of IFI44L mRNA (PMID 34589561)
- [Triclosan co-treated with Glycochenodeoxycholic Acid co-treated with Deoxycholic Acid co-treated with Chenodeoxycholic Acid co-treated with Glycodeoxycholic Acid co-treated with Glycocholic Acid] results in increased expression of IFI6 mRNA (PMID 34589561)
- [Triclosan co-treated with Glycochenodeoxycholic Acid co-treated with Deoxycholic Acid co-treated with Chenodeoxycholic Acid co-treated with Glycodeoxycholic Acid co-treated with Glycocholic Acid] results in increased expression of IFIT1 mRNA (PMID 34589561)
- [Triclosan co-treated with Glycochenodeoxycholic Acid co-treated with Deoxycholic Acid co-treated with Chenodeoxycholic Acid co-treated with Glycodeoxycholic Acid co-treated with Glycocholic Acid] results in increased expression of IFIT3 mRNA (PMID 34589561)
- [Triclosan co-treated with Glycochenodeoxycholic Acid co-treated with Deoxycholic Acid co-treated with Chenodeoxycholic Acid co-treated with Glycodeoxycholic Acid co-treated with Glycocholic Acid] results in increased expression of IFITM1 mRNA (PMID 34589561)
- [Acetaminophen co-treated with Glycochenodeoxycholic Acid co-treated with Deoxycholic Acid co-treated with Chenodeoxycholic Acid co-treated with Glycodeoxycholic Acid co-treated with Glycocholic Acid] results in increased expression of IFRD1 mRNA (PMID 34589561)
- [Glycochenodeoxycholic Acid co-treated with Deoxycholic Acid co-treated with Chenodeoxycholic Acid co-treated with Glycodeoxycholic Acid co-treated with Glycocholic Acid] results in increased expression of IGF1 mRNA (PMID 34589561)
- [Glycochenodeoxycholic Acid co-treated with Deoxycholic Acid co-treated with Chenodeoxycholic Acid co-treated with Glycodeoxycholic Acid co-treated with Glycocholic Acid co-treated with 6-hydroxy-5-((p- sulfophenyl)azo)-2-naphthalenesulfonic acid disodium salt] results in increased expression of IGFBP1 mRNA (PMID 33819548)
- [Glycochenodeoxycholic Acid co-treated with Deoxycholic Acid co-treated with Chenodeoxycholic Acid co-treated with Glycodeoxycholic Acid co-treated with Glycocholic Acid co-treated with Acetaminophen] results in decreased expression of IGFBP1 mRNA (PMID 33819548)
- [Glycochenodeoxycholic Acid co-treated with Deoxycholic Acid co-treated with Chenodeoxycholic Acid co-treated with Glycodeoxycholic Acid co-treated with Glycocholic Acid co-treated with Atazanavir Sulfate] results in increased expression of IGFBP1 mRNA (PMID 33819548)
- [Glycochenodeoxycholic Acid co-treated with Deoxycholic Acid co-treated with Chenodeoxycholic Acid co-treated with Glycodeoxycholic Acid co-treated with Glycocholic Acid co-treated with Cyclosporine] results in increased expression of IGFBP1 mRNA (PMID 33819548)
- [Glycochenodeoxycholic Acid co-treated with Deoxycholic Acid co-treated with Chenodeoxycholic Acid co-treated with Glycodeoxycholic Acid co-treated with Glycocholic Acid co-treated with nefazodone] results in increased expression of IGFBP1 mRNA (PMID 33819548)
- [Glycochenodeoxycholic Acid co-treated with Deoxycholic Acid co-treated with Chenodeoxycholic Acid co-treated with Glycodeoxycholic Acid co-treated with Glycocholic Acid] results in decreased expression of IGFBP1 mRNA (PMID 33819548)
- [Acetaminophen co-treated with Glycochenodeoxycholic Acid co-treated with Deoxycholic Acid co-treated with Chenodeoxycholic Acid co-treated with Glycodeoxycholic Acid co-treated with Glycocholic Acid] results in increased expression of IGFBP3 mRNA (PMID 34589561)
- [Glycochenodeoxycholic Acid co-treated with Deoxycholic Acid co-treated with Chenodeoxycholic Acid co-treated with Glycodeoxycholic Acid co-treated with Glycocholic Acid co-treated with 6-hydroxy-5-((p- sulfophenyl)azo)-2-naphthalenesulfonic acid disodium salt] results in increased expression of IL1R1 mRNA (PMID 33819548)
- [Glycochenodeoxycholic Acid co-treated with Deoxycholic Acid co-treated with Chenodeoxycholic Acid co-treated with Glycodeoxycholic Acid co-treated with Glycocholic Acid co-treated with Acetaminophen] results in increased expression of IL1R1 mRNA (PMID 33819548)
- [Glycochenodeoxycholic Acid co-treated with Deoxycholic Acid co-treated with Chenodeoxycholic Acid co-treated with Glycodeoxycholic Acid co-treated with Glycocholic Acid co-treated with Tartrazine] results in increased expression of IL1R1 mRNA (PMID 33819548)
- [Glycochenodeoxycholic Acid co-treated with Deoxycholic Acid co-treated with Chenodeoxycholic Acid co-treated with Glycodeoxycholic Acid co-treated with Glycocholic Acid co-treated with Triclosan] results in increased expression of IL1R1 mRNA (PMID 33819548)
- [Tartrazine co-treated with Glycochenodeoxycholic Acid co-treated with Deoxycholic Acid co-treated with Chenodeoxycholic Acid co-treated with Glycodeoxycholic Acid co-treated with Glycocholic Acid] results in increased expression of IL1RL1 mRNA (PMID 34589561)
- [Glycochenodeoxycholic Acid co-treated with Deoxycholic Acid co-treated with Chenodeoxycholic Acid co-treated with Glycodeoxycholic Acid co-treated with Glycocholic Acid co-treated with 6-hydroxy-5-((p- sulfophenyl)azo)-2-naphthalenesulfonic acid disodium salt] results in decreased expression of IL6 mRNA (PMID 33819548)
- [Glycochenodeoxycholic Acid co-treated with Deoxycholic Acid co-treated with Chenodeoxycholic Acid co-treated with Glycodeoxycholic Acid co-treated with Glycocholic Acid co-treated with Atazanavir Sulfate] results in decreased expression of IL6 mRNA (PMID 33819548)
- [Glycochenodeoxycholic Acid co-treated with Deoxycholic Acid co-treated with Chenodeoxycholic Acid co-treated with Glycodeoxycholic Acid co-treated with Glycocholic Acid co-treated with Cyclosporine] results in increased expression of IL6 mRNA (PMID 33819548)
- [Glycochenodeoxycholic Acid co-treated with Deoxycholic Acid co-treated with Chenodeoxycholic Acid co-treated with Glycodeoxycholic Acid co-treated with Glycocholic Acid] results in decreased expression of IL6 mRNA (PMID 33819548)
- [Tartrazine co-treated with Glycochenodeoxycholic Acid co-treated with Deoxycholic Acid co-treated with Chenodeoxycholic Acid co-treated with Glycodeoxycholic Acid co-treated with Glycocholic Acid] results in increased expression of IL6 mRNA (PMID 34589561)
- [Glycochenodeoxycholic Acid co-treated with Deoxycholic Acid co-treated with Chenodeoxycholic Acid co-treated with Glycodeoxycholic Acid co-treated with Glycocholic Acid] results in decreased expression of INHBA mRNA (PMID 34589561)
- [6-hydroxy-5-((p- sulfophenyl)azo)-2-naphthalenesulfonic acid disodium salt co-treated with Glycochenodeoxycholic Acid co-treated with Deoxycholic Acid co-treated with Chenodeoxycholic Acid co-treated with Glycodeoxycholic Acid co-treated with Glycocholic Acid] results in increased expression of INSC mRNA (PMID 34589561)
- [Triclosan co-treated with Glycochenodeoxycholic Acid co-treated with Deoxycholic Acid co-treated with Chenodeoxycholic Acid co-treated with Glycodeoxycholic Acid co-treated with Glycocholic Acid] results in increased expression of ISG15 mRNA (PMID 34589561)
- [Glycochenodeoxycholic Acid co-treated with Deoxycholic Acid co-treated with Chenodeoxycholic Acid co-treated with Glycodeoxycholic Acid co-treated with Glycocholic Acid] results in increased expression of ITIH3 mRNA (PMID 34589561)
- [Triclosan co-treated with Glycochenodeoxycholic Acid co-treated with Deoxycholic Acid co-treated with Chenodeoxycholic Acid co-treated with Glycodeoxycholic Acid co-treated with Glycocholic Acid] results in increased expression of ITIH3 mRNA (PMID 34589561)
- [Atazanavir Sulfate co-treated with Glycochenodeoxycholic Acid co-treated with Deoxycholic Acid co-treated with Chenodeoxycholic Acid co-treated with Glycodeoxycholic Acid co-treated with Glycocholic Acid] results in increased expression of JUN mRNA (PMID 32152650)
- [Cyclosporine co-treated with Glycochenodeoxycholic Acid co-treated with Deoxycholic Acid co-treated with Chenodeoxycholic Acid co-treated with Glycodeoxycholic Acid co-treated with Glycocholic Acid] results in increased expression of JUN mRNA (PMID 32152650)
- [Glycochenodeoxycholic Acid co-treated with Deoxycholic Acid co-treated with Chenodeoxycholic Acid co-treated with Glycodeoxycholic Acid co-treated with Glycocholic Acid co-treated with 6-hydroxy-5-((p- sulfophenyl)azo)-2-naphthalenesulfonic acid disodium salt] results in increased expression of JUN mRNA (PMID 33819548)
- [Glycochenodeoxycholic Acid co-treated with Deoxycholic Acid co-treated with Chenodeoxycholic Acid co-treated with Glycodeoxycholic Acid co-treated with Glycocholic Acid co-treated with Acetaminophen] results in increased expression of JUN mRNA (PMID 33819548)
- [Glycochenodeoxycholic Acid co-treated with Deoxycholic Acid co-treated with Chenodeoxycholic Acid co-treated with Glycodeoxycholic Acid co-treated with Glycocholic Acid co-treated with Tartrazine] results in decreased expression of JUN mRNA (PMID 33819548)
- [Glycochenodeoxycholic Acid co-treated with Deoxycholic Acid co-treated with Chenodeoxycholic Acid co-treated with Glycodeoxycholic Acid co-treated with Glycocholic Acid co-treated with Tartrazine] results in increased expression of JUN mRNA (PMID 33819548)
- [Glycochenodeoxycholic Acid co-treated with Deoxycholic Acid co-treated with Chenodeoxycholic Acid co-treated with Glycodeoxycholic Acid co-treated with Glycocholic Acid co-treated with Triclosan] results in increased expression of JUN mRNA (PMID 33819548)
- [Glycochenodeoxycholic Acid co-treated with Deoxycholic Acid co-treated with Chenodeoxycholic Acid co-treated with Glycodeoxycholic Acid co-treated with Glycocholic Acid] results in increased expression of JUN mRNA (PMID 32152650)
- [nefazodone co-treated with Glycochenodeoxycholic Acid co-treated with Deoxycholic Acid co-treated with Chenodeoxycholic Acid co-treated with Glycodeoxycholic Acid co-treated with Glycocholic Acid] results in increased expression of JUN mRNA (PMID 32152650)
- [Atazanavir Sulfate co-treated with Glycochenodeoxycholic Acid co-treated with Deoxycholic Acid co-treated with Chenodeoxycholic Acid co-treated with Glycodeoxycholic Acid co-treated with Glycocholic Acid] results in increased expression of JUND mRNA (PMID 32152650)
- [Cyclosporine co-treated with Glycochenodeoxycholic Acid co-treated with Deoxycholic Acid co-treated with Chenodeoxycholic Acid co-treated with Glycodeoxycholic Acid co-treated with Glycocholic Acid] results in increased expression of JUND mRNA (PMID 32152650)
- [nefazodone co-treated with Glycochenodeoxycholic Acid co-treated with Deoxycholic Acid co-treated with Chenodeoxycholic Acid co-treated with Glycodeoxycholic Acid co-treated with Glycocholic Acid] results in increased expression of JUND mRNA (PMID 32152650)
- [Acetaminophen co-treated with Glycochenodeoxycholic Acid co-treated with Deoxycholic Acid co-treated with Chenodeoxycholic Acid co-treated with Glycodeoxycholic Acid co-treated with Glycocholic Acid] results in decreased expression of KCNJ16 mRNA (PMID 34589561)
- [6-hydroxy-5-((p- sulfophenyl)azo)-2-naphthalenesulfonic acid disodium salt co-treated with Glycochenodeoxycholic Acid co-treated with Deoxycholic Acid co-treated with Chenodeoxycholic Acid co-treated with Glycodeoxycholic Acid co-treated with Glycocholic Acid] results in decreased expression of KIF14 mRNA (PMID 34589561)
- [6-hydroxy-5-((p- sulfophenyl)azo)-2-naphthalenesulfonic acid disodium salt co-treated with Glycochenodeoxycholic Acid co-treated with Deoxycholic Acid co-treated with Chenodeoxycholic Acid co-treated with Glycodeoxycholic Acid co-treated with Glycocholic Acid] results in decreased expression of KIF20A mRNA (PMID 34589561)
- [Acetaminophen co-treated with Glycochenodeoxycholic Acid co-treated with Deoxycholic Acid co-treated with Chenodeoxycholic Acid co-treated with Glycodeoxycholic Acid co-treated with Glycocholic Acid] results in increased expression of KITLG mRNA (PMID 34589561)
- [Glycochenodeoxycholic Acid co-treated with Deoxycholic Acid co-treated with Chenodeoxycholic Acid co-treated with Glycodeoxycholic Acid co-treated with Glycocholic Acid] results in decreased expression of KMO mRNA (PMID 34589561)
- [6-hydroxy-5-((p- sulfophenyl)azo)-2-naphthalenesulfonic acid disodium salt co-treated with Glycochenodeoxycholic Acid co-treated with Deoxycholic Acid co-treated with Chenodeoxycholic Acid co-treated with Glycodeoxycholic Acid co-treated with Glycocholic Acid] results in increased expression of KRT222 mRNA (PMID 34589561)
